Pathway: formaldehyde degradation
Organism: Rhodopirellula baltica (strain DSM 10527 / NCIMB 13988 / SH1)

Class: One-carbon metabolism

Sub-pathway: formate from formaldehyde (H(4)MPT route)
Step 3 of 5: Methenyltetrahydromethanopterin cyclohydrolase, gene mch (RB6759), UniProt Q7UPS1, EC 3.5.4.27
  5,10-methenyl-5,6,7,8-tetrahydromethanopterin + H2O = N(5)-formyl-5,6,7,8-tetrahydromethanopterin + H(+) [RHEA:19053]
  Location: Cytoplasm
Step 4 of 5: Formylmethanofuran--tetrahydromethanopterin formyltransferase, gene ffsA (RB9835), UniProt Q7UKZ8, EC 2.3.1.101
  N-formylmethanofuran + 5,6,7,8-tetrahydromethanopterin + H(+) = N(5)-formyl-5,6,7,8-tetrahydromethanopterin + methanofuran [RHEA:18061]
  Location: Cytoplasm
  Function: Catalyzes the transfer of a formyl group from 5-formyl tetrahydromethanopterin (5-formyl-H(4)MPT) to methanofuran (MFR) to produce formylmethanofuran (formyl-MFR) and tetrahydromethanopterin (H(4)MPT).
  Evidence for the pathway: by sequence model
